Pyridoxal 5'-phosphate salvage in Burkholderia pseudomallei (strain 1106a)

Class: Cofactor metabolism

Sub-pathway: pyridoxal 5'-phosphate from pyridoxamine 5'-phosphate
Step 1 of 1: Pyridoxine/pyridoxamine 5'-phosphate oxidase, gene pdxH (BURPS1106A_0904), UniProt A3NS64, EC 1.4.3.5
  pyridoxamine 5'-phosphate + O2 + H2O = pyridoxal 5'-phosphate + H2O2 + NH4(+) [RHEA:15817]
  pyridoxine 5'-phosphate + O2 = pyridoxal 5'-phosphate + H2O2 [RHEA:15149]
  Cofactors: FMN
  Function: Catalyzes the oxidation of either pyridoxine 5'-phosphate (PNP) or pyridoxamine 5'-phosphate (PMP) into pyridoxal 5'-phosphate (PLP).
  Evidence for the pathway: by sequence model

Sub-pathway: pyridoxal 5'-phosphate from pyridoxine 5'-phosphate
Step 1 of 1: Pyridoxine/pyridoxamine 5'-phosphate oxidase, gene pdxH (BURPS1106A_0904), UniProt A3NS64, EC 1.4.3.5
  pyridoxamine 5'-phosphate + O2 + H2O = pyridoxal 5'-phosphate + H2O2 + NH4(+) [RHEA:15817]
  pyridoxine 5'-phosphate + O2 = pyridoxal 5'-phosphate + H2O2 [RHEA:15149]
  Cofactors: FMN
  Evidence for the pathway: by sequence model
